Curated chemical-gene interactions, Comparative Toxicogenomics Database
Organism: Oryctolagus cuniculus

Interactions in context:
- [Cholesterol, Dietary co-treated with the compound] affects the activity of ACAT1 protein (PMID 11396955)
- [Cholesterol, Dietary co-treated with the compound] affects the expression of CCL2 mRNA (PMID 11396955)
- Mefenamic Acid inhibits the reaction [ST1A8 protein results in increased sulfation of the compound] (PMID 11181495)
- [Cholesterol, Dietary co-treated with the compound] affects the expression of VCAM1 mRNA (PMID 11396955)

Compound: naringenin (MeSH C005273)
